Relations between molecules in a Homo sapiens pathway from HumanCyc.
These relations were computed from reaction records, so a cited paper may support only one of the underlying steps.

B3GNT2 catalyses a step that precedes the step catalysed by B4GALT1 [PMID 1903938, 3094506, 3144273, 9405390, 9405606, 9435216 and 9 more].
B4GALT1 catalyses a step that precedes the step catalysed by B3GNT2 [PMID 1903938, 3094506, 3144273, 9405390, 9405606, 9435216 and 11 more]; CDK11A, ST6GAL2 [PMID 12763019]; GCNT2 [PMID 8449405, 11739194, 12763019]; GCNT3 [PMID 9915862, 12763019]; ST3GAL3 [PMID 8333853, 12763019]; ST3GAL4 [PMID 7901202, 9857011, 12763019]; ST6GAL1 [PMID 4723915, 8027041, 9597550, 9857011, 12763019]; ST8SIA2 [PMID 9857011, 12763019].
B4GALT2 catalyses a step that precedes the step catalysed by B3GNT2 [PMID 9405390, 9892646, 35508452]; CDK11A, ST6GAL2, ST8SIA2 [PMID 9405390]; ST3GAL3 [PMID 8333853, 9405390]; ST3GAL4 [PMID 7901202, 9405390]; ST6GAL1 [PMID 4723915, 9405390].
B4GALT3 catalyses a step that precedes the step catalysed by B3GNT2 [PMID 9405390, 9892646]; CDK11A, ST6GAL2, ST8SIA2 [PMID 9405390]; ST3GAL3 [PMID 8333853, 9405390]; ST3GAL4 [PMID 7901202, 9405390]; ST6GAL1 [PMID 4723915, 9405390].
GCNT2 catalyses a step that precedes the step catalysed by B4GALT1 [PMID 8449405, 11739194, 12763019].
GCNT3 catalyses a step that precedes the step catalysed by B4GALT1 [PMID 1903938, 3094506, 3144273, 9405390, 9435216, 9915862 and 3 more].
beta-D-galactosyl-(1->4)-N-acetyl-beta-D-glucosaminyl group is consumed under control of B3GNT2 [PMID 9892646]; CDK11A, ST6GAL2, ST8SIA2; ST3GAL3 [PMID 8333853]; ST3GAL4 [PMID 7901202]; ST6GAL1 [PMID 4723915].
N-acetyl-beta-D-glucosaminyl-1,3-beta-D-galactosyl-1,4-N-acetyl-D-glucosaminyl group is consumed under control of B4GALT1 [PMID 12763019].
UDP-N-acetyl-alpha-D-glucosamine(2-) is consumed under control of B3GNT2 [PMID 9405606, 9417100, 9892646, 10747980, 11042166, 11283017 and 9 more]; GCNT2 [PMID 8449405, 11739194]; GCNT3 [PMID 1329093, 9915862, 9988682, 10753916, 35508452].
CMP-N-acetyl-beta-neuraminate(2-) is consumed under control of ST3GAL3 [PMID 1606358, 8288606, 8333853, 8611500, 8920913, 9822625 and 13 more]; ST3GAL4 [PMID 7901202, 8288606, 8333853, 8611500, 8920913, 9822625 and 6 more]; ST6GAL1 [PMID 849932, 2373995, 4723915, 8027041, 12235148, 12603328 and 6 more]; ST6GAL2 [PMID 12235148, 12603328, 21081508]; ST8SIA2 [PMID 7559389, 8631981, 9199191, 9826427, 11279095].
N-acetyl-beta-D-glucosaminide is consumed under control of B4GALT1 [PMID 12763019]; B4GALT2, B4GALT3 [PMID 9405390].
UDP-alpha-D-galactose(2-) is consumed under control of B4GALT1 [PMID 806951, 1714903, 9597550, 9857011, 10935626, 11419947 and 7 more]; B4GALT2, B4GALT3 [PMID 1714903, 9405390, 9597550, 11588157, 11901181, 15939404 and 1 more]; CDK11A.
beta-D-galactosyl-(1->4)-N-acetyl-beta-D-glucosaminyl group is used to produce N-acetyl-beta-D-glucosaminyl-1,3-beta-D-galactosyl-1,4-N-acetyl-D-glucosaminyl group, UDP(3-), alpha-D-Galp-(1->3)-beta-D-Galp-(1->4)-D-GlcpNAc-yl group, cytidine 5'-monophosphate(2-).
N-acetyl-beta-D-glucosaminyl-1,3-beta-D-galactosyl-1,4-N-acetyl-D-glucosaminyl group is used to produce UDP(3-).
UDP-N-acetyl-alpha-D-glucosamine(2-) is used to produce N-acetyl-beta-D-glucosaminyl-1,3-beta-D-galactosyl-1,4-N-acetyl-D-glucosaminyl group; UDP(3-) [PMID 1329093, 1702225, 1827260, 3740419, 4337336, 5063602 and 87 more].
CMP-N-acetyl-beta-neuraminate(2-) is used to produce cytidine 5'-monophosphate(2-) [PMID 2373995, 7559389, 7901202, 8027041, 8288606, 8333853 and 36 more].
N-acetyl-beta-D-glucosaminide is used to produce UDP(3-), beta-D-galactosyl-(1->4)-N-acetyl-beta-D-glucosaminyl group.
UDP-alpha-D-galactose(2-) is used to produce alpha-D-Galp-(1->3)-beta-D-Galp-(1->4)-D-GlcpNAc-yl group, beta-D-galactosyl-(1->4)-N-acetyl-beta-D-glucosaminyl group; UDP(3-) [PMID 806951, 1714903, 2333095, 6156677, 7072193, 8631849 and 31 more].
B3GNT2 controls production of N-acetyl-beta-D-glucosaminyl-1,3-beta-D-galactosyl-1,4-N-acetyl-D-glucosaminyl group [PMID 9892646]; UDP(3-) [PMID 9405606, 9417100, 9892646, 10747980, 11042166, 11283017 and 9 more].
B4GALT1 controls production of beta-D-galactosyl-(1->4)-N-acetyl-beta-D-glucosaminyl group [PMID 12763019]; UDP(3-) [PMID 806951, 1714903, 1903938, 3094506, 3144273, 9405390 and 13 more].
Each of B4GALT2, B4GALT3 controls production of beta-D-galactosyl-(1->4)-N-acetyl-beta-D-glucosaminyl group [PMID 9405390]; UDP(3-) [PMID 1714903, 9405390, 9597550, 11588157, 11901181, 17021253].
CDK11A controls production of UDP(3-), alpha-D-Galp-(1->3)-beta-D-Galp-(1->4)-D-GlcpNAc-yl group.
GCNT2 controls production of UDP(3-) [PMID 8449405, 11739194].
GCNT3 controls production of UDP(3-) [PMID 1329093, 9915862, 9988682, 10753916, 35508452].
ST3GAL3 controls production of cytidine 5'-monophosphate(2-) [PMID 1606358, 8288606, 8333853, 8611500, 8920913, 9822625 and 9 more].
ST3GAL4 controls production of cytidine 5'-monophosphate(2-) [PMID 7901202, 8288606, 8333853, 8611500, 8920913, 9822625 and 5 more].
ST6GAL1 controls production of cytidine 5'-monophosphate(2-) [PMID 849932, 2373995, 4723915, 8027041, 12235148, 12603328 and 5 more].
ST6GAL2 controls production of cytidine 5'-monophosphate(2-) [PMID 12235148, 12603328, 21081508].
ST8SIA2 controls production of cytidine 5'-monophosphate(2-) [PMID 7559389, 8631981, 9199191, 9826427, 11279095].
beta-D-galactosyl-(1->4)-N-acetyl-beta-D-glucosaminyl group reacts with CMP-N-acetyl-beta-neuraminate(2-), UDP-N-acetyl-alpha-D-glucosamine(2-), UDP-alpha-D-galactose(2-).
N-acetyl-beta-D-glucosaminyl-1,3-beta-D-galactosyl-1,4-N-acetyl-D-glucosaminyl group reacts with UDP-N-acetyl-alpha-D-glucosamine(2-), UDP-alpha-D-galactose(2-).
N-acetyl-beta-D-glucosaminide reacts with UDP-alpha-D-galactose(2-).

Genes (12): B3GNT2, B4GALT1, B4GALT2, B4GALT3, CDK11A, GCNT2, GCNT3, ST3GAL3, ST3GAL4, ST6GAL1, ST6GAL2, ST8SIA2
Small molecules (9): CMP-N-acetyl-beta-neuraminate(2-); N-acetyl-beta-D-glucosaminide; N-acetyl-beta-D-glucosaminyl-1,3-beta-D-galactosyl-1,4-N-acetyl-D-glucosaminyl group; UDP(3-); UDP-N-acetyl-alpha-D-glucosamine(2-); UDP-alpha-D-galactose(2-); alpha-D-Galp-(1->3)-beta-D-Galp-(1->4)-D-GlcpNAc-yl group; beta-D-galactosyl-(1->4)-N-acetyl-beta-D-glucosaminyl group; cytidine 5'-monophosphate(2-)

Pathway: terminal O-glycans residues modification (via type 2 precursor disaccharide)